Pathway figure: What Does Androgen Receptor Signaling Pathway in Sertoli Cells During Normal Spermatogenesis Tell Us?
Paper: What Does Androgen Receptor Signaling Pathway in Sertoli Cells During Normal Spermatogenesis Tell Us?. Jia-Ming Wang, et al. Front Endocrinol (Lausanne). 2022;13:838858. PMC8908322, F2
Automatic matches of the figure's words to Homo sapiens gene names (unchecked): EGFR, AR, SOX9

Caption: Function of the AR signaling pathway in SC proliferation, maturation and BTB integrity. By activating the PI3K/Akt pathway, the AR can promote SC proliferation by downregulating CK18 and upregulating Ki67 (shown in orange). MicroRNAs, including miR124a, miRNA130a and miRNA762, can inhibit SC proliferation by binding to the 3’-UTR of Ar mRNA (also shown in orange). AR dimers can bind to the AREs of Rhox5 and Amh to promote the expression of Rhox5 and inhibit the expression of Amh, leading to SC maturation (blue). Binding to the ARE of TUBB3 induces tubular restructuring and achieve proper SC nuclei location, another process that is important in SC maturation. Ube2b, activated by the classical signaling pathway, is able to induce GPI-anchor synthesis and oxidative phosphorylation (shown in red). Both the classical and the non-classical signaling pathways are necessary for BTB integrity. The expression of Claudin13 and tight junction protein 2 isoform 3 (ZO-2)is upregulated by classical AR signaling, together with upregulated expression of Claudin1, Claudin5, Claudin11 and tPA by non-classical signaling. These molecules regulate BTB dynamics (shown in pink) and TJ dynamics (shown in green). In addition, AR dimerization binds to the promoter of GATA-2 to inhibit its expression. GATA-2 can induce Wt1 expression, while Wt1 inhibits the protein expression level of connexin 43 to regulate GJ dynamics. Ouabain increases the expression of connexin 43 via the ATP1A1/Src/EGFR/ERK/CREB signaling pathway (shown in purple).
